Gluconeogenesis in the kidney: in health and in chronic kidney disease
Gluconeogenesis in the kidney: in health and in chronic kidney disease. Delal Dalga, et al. Clin Kidney J. 2023 Aug;16(8):1249-1257. PMC10387387, F2

Overview of the gluconeogenesis and glycolysis pathways. Glycolysis is a pathway with 10 reactions, with a final production of pyruvate. Three reactions catalysed by hexokinase/glucokinase, phosphofructokinase and pyruvate kinase are rate limited. Gluconeogenesis is the reversed reaction of glycolysis, with four specific reactions catalysed by G6Pase, FBP1, PEPCK and PC.
